Arginosuccinate (cpd29972) in ModelSEED biochemistry

Formed in:
- ATP + Citrulline + Aspartate <=> PPi + AMP + Arginosuccinate (rxn33988, EC 6.3.4.5)
Consumed in:
- Arginosuccinate <=> Fumarate + Amino acid(Arg-) (rxn33989, EC 4.3.2.1)